Pathway figure: Identified B lymphocyte‐induced maturation protein‐1 (Blimp‐1) targets in mononuclear phagocytes (MNPs)
Paper: Mononuclear phagocyte regulation by the transcription factor Blimp‐1 in health and disease. Isabel Ulmert, et al. Immunology. 2020 Dec;161(4):303-313. PMC7692253, F2
Automatic matches of the figure's words to Homo sapiens gene names (unchecked): IRF8, IRF4, MAFB, PRDM1, CST3, NLRP12, IFNA1, CXCL10, CCL2, SIGLEC1, CD86, CCL8, CTSS
Automatic matches of the figure's words to Mus musculus gene names (unchecked): Irf8, Irf4, Mafb, Prdm1, Cst3, Nlrp12, Ifna1, Cxcl10, Ccl2, Siglec1, Cd86, Ccl8, Ctss

Caption: Identified B lymphocyte‐induced maturation protein‐1 (Blimp‐1) targets in mononuclear phagocytes (MNPs). Blimp‐1, encoded by Prdm1, represses interleukin (IL)‐6 directly and indirectly by regulating the levels of the microRNA (miRNA) let‐7c and SOCS1·, It also represses cathepsin S (CTSS) directly and indirectly via repression of IL‐6·, By downregulating CTSS and CIITA, Blimp‐1 directly influences both antigen‐processing and ‐presentation by interfering with transcription of MHC Class II‐dependent genes. Interferon regulatory factor (IRF)4 induces Blimp‐1 transcription and negatively regulates CST3, an inhibitor of CTSS, thereby allowing Blimp‐1‐mediated fine‐tuning of the antigen‐processing and ‐presentation machinery. Blimp‐1 also directly represses CCL2 and CCL8,, and has been implicated to regulate CXCL10 as well as SIGLEC1, IFNλ1 and possibly CD86, which are all components of a pro‐inflammatory response. On the other hand, Blimp‐1 can enhance activation by repressing the NFkB/TNFR pathway repressor NLRP12· These regulatory mechanisms of Blimp‐1 in the antigen‐processing and presentation as well co‐activation/pro‐inflammatory mediation, are likely to be operative upon pattern recognition receptor (PRR) engagement in MNPs. Additionally, RANK‐RANKL interaction (not shown) induces Blimp‐1‐mediated repression of anti‐osteoclastogenic genes Bcl‐6, IRF8 and MafB,, , assigning a central role to Blimp‐1 in osteoclast development. Solid lines indicate genes shown to be directly repressed by Blimp‐1, and dotted lines indicate Blimp‐1 repression by a currently unknown mechanism.
